A KEGG ortholog group

[Functional classification]
  KEGG Orthology (KO) > Brite Hierarchies > Protein families: signaling and cellular processes > Transporters
  Transporters > ABC transporters, prokaryotic type > Saccharide, polyol, and lipid transporters > Fructooligosaccharide transporter

Name of this ortholog: fructooligosaccharide transport system permease protein
KEGG ortholog K25671
Symbol: fusC

[Cross-references]
  COG: COG4209
  TC: 3.A.1.1

[References]
  Linke CM et al. The ABC transporter encoded at the pneumococcal fructooligosaccharide utilization locus determines the ability to utilize long- and short-chain fructooligosaccharides. J Bacteriol 195:1031-41 (2013) doi:10.1128/JB.01560-12
  Culurgioni S et al. Structural Basis for Regulation and Specificity of Fructooligosaccharide Import in Streptococcus pneumoniae. Structure 25:79-93 (2017) doi:10.1016/j.str.2016.11.008
